Reaction: S-Adenosyl-L-methionine + 12-Hydroxydihydrochelirubine <-> S-Adenosyl-L-homocysteine + Dihydromacarpine (SABIO-RK)